Ortholog: elongation of very long chain fatty acids protein 7
KEGG ortholog K10250
Symbol: ELOVL7
EC: 2.3.1.199

Reactions catalysed
- Malonyl-CoA + Acyl-CoA <=> 3-Oxoacyl-CoA + CoA + CO2 (R09419)
- Very-long-chain acyl-CoA + Malonyl-CoA <=> Very-long-chain 3-oxoacyl-CoA + CO2 + CoA (R10825)

Pathways
- Fatty acid elongation (map00062)
- Biosynthesis of unsaturated fatty acids (map01040)
- Metabolic pathways (map01100)
- Biosynthesis of secondary metabolites (map01110)
- Fatty acid metabolism (map01212)

Modules
- Fatty acid elongation in endoplasmic reticulum (M00415)

Functional classification
- KEGG Orthology (KO) > Brite Hierarchies > Protein families: metabolism > Lipid biosynthesis proteins
- Enzymes > 2. Transferases > 2.3  Acyltransferases > 2.3.1  Transferring groups other than aminoacyl groups > 2.3.1.199  very-long-chain 3-oxoacyl-CoA synthase
- Lipid biosynthesis proteins > Elongase > PUFA

Genes in model organisms
- Homo sapiens (human): ELOVL7
- Mus musculus (house mouse): Elovl7
- Drosophila melanogaster (fruit fly): Elovl7, CG31522, CG31523
- Rattus norvegicus (rat): Elovl7
- Danio rerio (zebrafish): elovl7a

Cross-references
- GO: 0009922

References
- Tamura K et al. Novel lipogenic enzyme ELOVL7 is involved in prostate cancer growth through saturated long-chain fatty acid metabolism. Cancer Res 69:8133-40 (2009) doi:10.1158/0008-5472.CAN-09-0775
- Ohno Y et al. ELOVL1 production of C24 acyl-CoAs is linked to C24 sphingolipid synthesis. Proc Natl Acad Sci U S A 107:18439-44 (2010) doi:10.1073/pnas.1005572107
